A compound

Properties
- Formula: C15H14NO3. Na
- Exact mass: 279.0871
- Mol weight: 279.2663

Name of this compound: Tolmetin sodium
KEGG compound C02328

Cross-references
- PubChem: 5379
- ChEBI: 9619
- NIKKAJI: J19.686J
